Automatic matches of the figure's words to Homo sapiens gene names (unchecked): IL17A, TALDO1, LRSAM1, NR1I2, JTB, BCR

Caption: The IL-17 signaling pathway. The green squares represent the core targets of this study.
Paper: Potential Therapeutic Mechanism of Radix Angelicae Biseratae and Dipsaci Radix Herb Pair against Osteoarthritis: Based on Network Pharmacology and Molecular Docking. Yujiang Xi, et al. Evid Based Complement Alternat Med. 2023;2023(NA). PMC10121345, F10
Pathway figure: IL-17 signaling pathway
